mst1rb (ZFIN:ZDB-GENE-071218-3)
GO-CAM causal activity model. Organism: Danio rerio.

Annotated activities:
- mst1rb acts causally upstream of or within bone mineralization [mutant phenotype: PMID 22787265]